Organism: Rhizobium etli (strain ATCC 51251 / DSM 11541 / JCM 21823 / NBRC 15573 / CFN 42)

Member: Anhydro-N-acetylmuramic acid kinase, gene anmK (RHE_CH02257), UniProt Q2K7Z9, EC 2.7.1.170
  1,6-anhydro-N-acetyl-beta-muramate + ATP + H2O = N-acetyl-D-muramate 6-phosphate + ADP + H(+) [RHEA:24952]
  Function: Catalyzes the specific phosphorylation of 1,6-anhydro-N-acetylmuramic acid (anhMurNAc) with the simultaneous cleavage of the 1,6-anhydro ring, generating MurNAc-6-P. Is required for the utilization of anhMurNAc either imported from the medium or derived from its own cell wall murein, and thus plays a role in cell wall recycling.
  Evidence for the pathway: by sequence model

Pathway: peptidoglycan recycling (cell wall biogenesis) in Rhizobium etli (strain ATCC 51251 / DSM 11541 / JCM 21823 / NBRC 15573 / CFN 42).
